A compound

## Properties
Formula: C19H18O5
Exact mass: 326.1154
Mol weight: 326.34

Name of this compound: Methylophiopogonone B
KEGG compound C17474

## Cross-references
PubChem: 96023822
